iECB_1328: Translation
Organism: Escherichia coli B str. REL606
1 reaction and 1 gene.

1. Pseudouridylate synthase (PSUDS)
   2 H+ + Alpha-D-Ribose 5-phosphate + Uracil → H2O + Pseudouridine 5 phosphate C9H11N2O9P  (cytosol)
   Genes: rluD [ECB_02484]